A compound

Properties
* Formula: CHN
* Exact mass: 27.0109
* Mol weight: 27.03

Reactions
* this compound + 2 H2O <=> Ammonia + Formate (R00152, EC 3.5.5.-)
* Formamide <=> this compound + H2O (R01408, EC 4.2.1.66)
* this compound + Acetaldehyde + Ammonia <=> alpha-Aminopropiononitrile + H2O (R01410)
* Acetone cyanohydrin <=> this compound + Acetone (R01553, EC 4.1.2.46, 4.1.2.47)
* Succinate semialdehyde + this compound + Ammonia <=> gamma-Amino-gamma-cyanobutanoate + H2O (R01650)
* Mandelonitrile <=> this compound + Benzaldehyde (R01767, EC 4.1.2.10)
* (S)-4-Hydroxymandelonitrile <=> this compound + 4-Hydroxybenzaldehyde (R02676, EC 4.1.2.11)
* L-Cysteine + this compound <=> Hydrogen sulfide + 3-Cyano-L-alanine (R03524, EC 4.4.1.9)
* Glycine + 2 Acceptor <=> this compound + CO2 + 2 Reduced acceptor (R05704, EC 1.4.99.5)
* Bromoxynil + 2 NADPH + 2 H+ + Oxygen <=> 2,6-Dibromohydroquinone + 2 NADP+ + this compound + H2O (R07779, EC 1.14.13.50)
* Nitrile + Glutathione <=> this compound + R-S-Glutathione (R08511, EC 2.5.1.18)
* (2R)-2-Hydroxy-2-methylbutanenitrile <=> Methyl ethyl ketone + this compound (R09358, EC 4.1.2.46)
* 2-(L-Cystein-S-yl)-2-(1H-indol-3-yl)acetonitrile + 2 [Reduced NADPH---hemoprotein reductase] + 2 Oxygen <=> Camalexin + this compound + CO2 + 2 [Oxidized NADPH---hemoprotein reductase] + 4 H2O (R11813, EC 1.14.19.52)
* 2-(L-Cystein-S-yl)-2-(1H-indol-3-yl)acetonitrile + [Reduced NADPH---hemoprotein reductase] + Oxygen <=> (R)-Dihydrocamalexate + this compound + [Oxidized NADPH---hemoprotein reductase] + 2 H2O (R11814, EC 1.14.19.52)

Pathways
* Cyanoamino acid metabolism (map00460)
* Metabolic pathways (map01100)
* Biosynthesis of secondary metabolites (map01110)

The compound described above: Hydrogen cyanide
KEGG compound C01326
Also called: HCN; Cyanide

Cross-references
* CAS: 74-90-8
* PubChem: 4537
* ChEBI: 18407
* KNApSAcK: C00007569
* J-GLOBAL: J2.584D
